Reaction: nitrite (MNXM107) + a reduced ferredoxin [iron-sulfur] cluster (MNXM169) = an oxidized ferredoxin [iron-sulfur] cluster (MNXM178) + NH4(+) (MNXM729302) + H2O (WATER)
Not balanced or not checked.
Compounds:
- nitrite (MNXM107; chebi:16301), NO2, charge -1, SMILES O=N[O-]
- a reduced ferredoxin [iron-sulfur] cluster (MNXM169; metacycM:Reduced-ferredoxins), Fe2S2*8, charge 1, SMILES [*][*][Fe+2]1([*][*])[S-2][Fe+3]([*][*])([*][*])[S-2]1
- an oxidized ferredoxin [iron-sulfur] cluster (MNXM178; metacycM:Oxidized-ferredoxins), Fe2S2*8, charge 2, SMILES [*][*][Fe+3]1([*][*])[S-2][Fe+3]([*][*])([*][*])[S-2]1
- NH4(+) (MNXM729302; chebi:28938), H4N, charge 1, SMILES [H][N+]([H])([H])[H]
- H2O (WATER; mnx:WATER), H2O, charge 0, SMILES [H]O[H]

The same reaction in each source database:
- BiGG: H+ + Nitrite + Reduced ferredoxin = H2O H2O + Ammonium + Oxidized ferredoxin
- ModelSEED: Nitrite + Reducedferredoxin = H2O + NH3 + Oxidizedferredoxin

Names: NOR syn 2; R_Ammonia_ferredoxin_oxidoreductase; R_R00790_c; R_R00790_p

Source identifiers: BiGG NOR_syn_2, ModelSEED rxn31402, ModelSEED rxn31403
MetaNetX MNXR179782
